EC 2.3.1.228: isovaleryl-homoserine lactone synthase

Other names: IV-HSL synthase
Class: Transferases (EC 2.-.-.-) > Acyltransferases (EC 2.3.-.-) > Transferring groups other than amino-acyl groups (EC 2.3.1.-)
Reaction catalysed:
- 3-methylbutanoyl-CoA + S-adenosyl-L-methionine = N-isovaleryl-L-homoserine lactone + S-methyl-5'-thioadenosine + CoA + H(+)
Rhea reactions: 3-methylbutanoyl-CoA + S-adenosyl-L-methionine = N-isovaleryl-L-homoserine lactone + S-methyl-5'-thioadenosine + CoA + H(+) (RHEA:37471)
Comments:
- The enzyme, found in the bacterium Bradyrhizobium japonicum, does not accept isovaleryl-[acyl-carrier protein] as acyl donor (cf. EC 2.3.1.184).

Swiss-Prot proteins (1 in 1 organisms):
- Bradyrhizobium diazoefficiens (strain JCM 10833 / BCRC 13528 / IAM 13628 / NBRC 14792 / USDA 110): bjaI (Q89VI2)
